Candidate Homo sapiens genes, from OCR of the figure and alias matching: GATA3, CD2AP, CBARP, TRIT1

Caption: Nod factor perception initiates the biosynthesis of hormone precursors and via the /1-deoxy-d-xylulose 5-phosphate biosynthetic pathway. Line graphs depicting read counts of differentially expressed genes are shown. Differentially expressed genes leading to the biosynthesis of GA, , and strigolactones are listed in gray, and inhibitors are depicted in red. Full depictions of the individual hormone pathways are given in Supplemental Figure S5. Error bars represent se calculated from four independent biological replicates. Abbreviations used are as follows: Pyr, pyruvate; G3P, glyceraldehyde 3-phosphate; DXS, DXP synthase; DXP, 1-deoxy-d-xylulose 5-phosphate; DXR, DXP reductase; CMS, 2-C-methyl-d-erythritol 4-phosphate cytidylyltransferase; CDP-ME, 4-diphosphocytidyl-2-C-methylerythritol; CMK, 4-diphosphocytidyl-2-C-methyl-d-erythritol kinase; CDP-MEP, 4-diphosphocytidyl-2-C-methyl-d-erythritol 2-phosphate; MCS, 2-C-methyl-d-erythritol 2,4-cyclodiphosphate synthase; MEcPP, 2-C-methyl-d-erythritol 2,4-cyclopyrophosphate; HDS, HMBPP synthase; HMBPP, (E)-4-hydroxy-3-methyl-but-2-enyl pyrophosphate; HDR, HMBPP reductase; CKX, cytokinin oxidase; CK-O-GT, cytokinin O-glucosyltransferase; PSY, phytoene synthase; ZDS, ζ-carotene desaturase; CRTISO, carotene or carotenoid isomerase; CYP, cytochrome P450, NCED, 9-cis-epoxycarotenoid dioxygenase; AAO, abscisic aldehyde oxidase; CPS, ent-copalyl diphosphate synthase; KAO, ent-kaurene acid oxidase.
Paper: Deep Sequencing of the Medicago truncatula Root Transcriptome Reveals a Massive and Early Interaction between Nodulation Factor and Ethylene Signals. Estíbaliz Larrainzar, et al. Plant Physiol. 2015 Sep;169(1):233-265. PMC4577383, F6
Pathway figure: Nod factor perception initiates the biosynthesis of hormone precursors  and  via the /1-deoxy-d-xylulose 5-phosphate biosynthetic pathway
